ergosta-7,25(27)-dienol (cpd34165) in ModelSEED biochemistry

formula C28H46O, charge 0, mass 398.671; SMILES C=C(C)[C@@H](C)CC[C@@H](C)[C@H]1CC[C@H]2C3=CC[C@H]4C[C@@H](O)CC[C@]4(C)[C@H]3CC[C@]12C; InChIKey ALAYAXMTAIVXMW-ZRKHGVCBSA-N

MetaCyc CPD-14892

Formed in:
- ergosta-8,25(27)-dienol <=> ergosta-7,25(27)-dienol (rxn44094)
Consumed in:
- NADPH + H+ + ergosta-7,25(27)-dienol => NADP + ergost-7-enol (rxn42400)